vitamin K degradation (MetaCyc pathway; reactions matched in BKMS-react)

1. phylloquinone + reduced [NADPH-hemoprotein reductase] + dioxygen = omega-hydroxyphylloquinone + oxidized [NADPH-hemoprotein reductase] + H2O
   enzyme: no enzyme assigned
   note: natural substrates, generic, protein
   ids: MetaCyc RXN-15395
2. menaquinone-4 + reduced [NADPH-hemoprotein reductase] + dioxygen = omega-hydroxymenaquinone-4 + oxidized [NADPH-hemoprotein reductase] + H2O
   enzyme: no enzyme assigned
   note: natural substrates, generic, protein
   ids: MetaCyc RXN-19673
3. omega-hydroxymenaquinone-4 + reduced [NADPH-hemoprotein reductase] + dioxygen = omega-oxomenaquinone-4 + oxidized [NADPH-hemoprotein reductase] + H2O
   enzyme: no enzyme assigned
   note: natural substrates, generic, protein
   ids: MetaCyc RXN-19674
4. omega-oxomenaquinone-4 + reduced [NADPH-hemoprotein reductase] + dioxygen = omega-carboxymenaquinone-4 + oxidized [NADPH-hemoprotein reductase] + H2O + H+
   enzyme: no enzyme assigned
   note: natural substrates, generic, protein
   ids: MetaCyc RXN-19675
5. omega-hydroxyphylloquinone + reduced [NADPH-hemoprotein reductase] + dioxygen = omega-oxophylloquinone + oxidized [NADPH-hemoprotein reductase] + H2O
   enzyme: no enzyme assigned
   note: natural substrates, generic, protein
   ids: MetaCyc RXN-19682
6. omega-oxophylloquinone + reduced [NADPH-hemoprotein reductase] + dioxygen = oxidized [NADPH-hemoprotein reductase] + H2O + omega-carboxyphylloquinone + H+
   enzyme: no enzyme assigned
   note: natural substrates, generic, protein
   ids: MetaCyc RXN-19683
7. UDP-alpha-D-glucuronate + 2-methyl-4-(3-methyl-1,4-dioxonaphthalen-2-yl)butanoate = D-glucuronosyl-2-methyl-4-(3-methyl-1,4-dioxonaphthalen-2-yl)butanoate + UDP
   enzyme:  (EC 2.4.1)
   note: natural substrates
   ids: MetaCyc RXN-19678
8. UDP-alpha-D-glucuronate + D-glucuronosyl-(4E)-4-methyl-6-(3-methyl-1,4-dioxonaphthalen-2-yl)hex-4-enoate = D-glucuronosyl-(4E)-4-methyl-6-(3-methyl-1,4-dioxonaphthalen-2-yl)hex-4-enoate + UDP
   enzyme:  (EC 2.4.1)
   note: natural substrates
   ids: MetaCyc RXN-19679
9. omega-carboxymenaquinone-4 = D-glucuronosyl-(4E)-4-methyl-6-(3-methyl-1,4-dioxonaphthalen-2-yl)hex-4-enoate
   enzyme: no enzyme assigned
   note: natural substrates
   ids: MetaCyc RXN-19680
10. omega-carboxyphylloquinone = D-glucuronosyl-(4E)-4-methyl-6-(3-methyl-1,4-dioxonaphthalen-2-yl)hex-4-enoate
   enzyme: no enzyme assigned
   note: natural substrates
   ids: MetaCyc RXN-19685
11. D-glucuronosyl-(4E)-4-methyl-6-(3-methyl-1,4-dioxonaphthalen-2-yl)hex-4-enoate = 2-methyl-4-(3-methyl-1,4-dioxonaphthalen-2-yl)butanoate
   enzyme: no enzyme assigned
   note: natural substrates
   ids: MetaCyc RXN-19681
Gene names in square brackets are Swiss-Prot proteins with that EC number.